L-isoleucine biosynthesis in Acetivibrio thermocellus (strain ATCC 27405 / DSM 1237 / JCM 9322 / NBRC 103400 / NCIMB 10682 / NRRL B-4536 / VPI 7372) (Clostridium thermocellum)

Class: Amino-acid biosynthesis

Sub-pathway: L-isoleucine from 2-oxobutanoate
Step 2 of 4: Ketol-acid reductoisomerase (NADP(+)), gene ilvC (Cthe_2518), UniProt A3DIE1, EC 1.1.1.86
  (2R)-2,3-dihydroxy-3-methylbutanoate + NADP(+) = (2S)-2-acetolactate + NADPH + H(+) [RHEA:22068]
  (2R,3R)-2,3-dihydroxy-3-methylpentanoate + NADP(+) = (S)-2-ethyl-2-hydroxy-3-oxobutanoate + NADPH + H(+) [RHEA:13493]
  Cofactors: Mg(2+)
  Function: Involved in the biosynthesis of branched-chain amino acids (BCAA). Catalyzes an alkyl-migration followed by a ketol-acid reduction of (S)-2-acetolactate (S2AL) to yield (R)-2,3-dihydroxy-isovalerate. In the isomerase reaction, S2AL is rearranged via a Mg-dependent methyl migration to produce 3-hydroxy-3-methyl-2-ketobutyrate (HMKB). In the reductase reaction, this 2-ketoacid undergoes a metal-dependent reduction by NADPH to yield (R)-2,3-dihydroxy-isovalerate.
  Evidence for the pathway: by sequence model
Step 3 of 4: Dihydroxy-acid dehydratase, gene ilvD (Cthe_2713), UniProt A3DIY3, EC 4.2.1.9
  (2R)-2,3-dihydroxy-3-methylbutanoate => 3-methyl-2-oxobutanoate + H2O [RHEA:24809]
  (2R,3R)-2,3-dihydroxy-3-methylpentanoate => (S)-3-methyl-2-oxopentanoate + H2O [RHEA:27694]
  Cofactors: [2Fe-2S] cluster, Mg(2+)
  Function: Functions in the biosynthesis of branched-chain amino acids. Catalyzes the dehydration of (2R,3R)-2,3-dihydroxy-3-methylpentanoate (2,3-dihydroxy-3-methylvalerate) into 2-oxo-3-methylpentanoate (2-oxo-3-methylvalerate) and of (2R)-2,3-dihydroxy-3-methylbutanoate (2,3-dihydroxyisovalerate) into 2-oxo-3-methylbutanoate (2-oxoisovalerate), the penultimate precursor to L-isoleucine and L-valine, respectively.
  Evidence for the pathway: by sequence model
